Plant-Symbiotic Fungi as Chemical Engineers: Multi-Genome Analysis of the Clavicipitaceae Reveals Dynamics of Alkaloid Loci
Plant-Symbiotic Fungi as Chemical Engineers: Multi-Genome Analysis of the Clavicipitaceae Reveals Dynamics of Alkaloid Loci. Christopher L. Schardl, et al. PLoS Genet. 2013 Feb;9(2):e1003323. PMC3585121, Figure 2

(A) Ergoline alkaloid biosynthesis pathways in the Clavicipitaceae. Arrows indicate one or more steps catalyzed by products of genes indicated. Arrows and genes in blue indicate steps in synthesis of the first fully cyclized intermediate (skeleton). Variation in the easA gene (underlined) determines whether the ergoline skeleton is festuclavine or agroclavine. Arrows and genes in red indicate steps in decoration of the skeleton to give the variety of ergolines in the Clavicipitaceae. Asterisks indicate genes newly discovered in the genome sequences of C. paspali, N. gansuense var. inebrians and P. ipomoeae. (B) Ergopeptines produced by strains in this study.
